Alitretinoin
Xenopus tropicalis, Comparative Toxicogenomics Database, MeSH D000077556

Alitretinoin results in decreased expression of mRNA:
- CAPN3, CRISP1, CRYBA2, CRYGN, CRYGS, IL10RA, LCTL, LIM2, MIP, NRL, PCLO, XIRP2 (PMID 28689802)

Alitretinoin results in increased expression of mRNA:
- APMAP, CYP26A1, CYP26B1, DHRS3, HOXA5, HOXB5, HOXC5, RIPPLY3, TGM2 (PMID 28689802)
